Complex: Collagen type XI trimer variant 1
Organism: Mus musculus
Complex Portal accession: CPX-2975
Also called: Type XI collagen variant 1
Assembly: Heterotrimer.

Forms the fibrils of tendon, ligaments and bones, also present in skin. In bones the fibrils are mineralized with calcium hydroxyapatite. Located within heterotypic fibrils and might actually constitute the core of fibrils. May play an important role in fibrillogenesis by controlling lateral growth of collagen II fibrils.

Properties: Triple-helices consisting of about 1000 amino acids per chain forming a coiled coil structure. Each polypeptide forms a left-handed helix in which every third residue, glycine, comes into the center of the superhelix. Propeptides (telopeptides) at both ends of the molecular precursor undergo highly complex fibrillogenesis.

Gene Ontology: extracellular matrix structural constituent (GO:0005201); collagen type XI trimer (GO:0005592); extracellular matrix (GO:0031012)

Components:
1. Col2a1 (Collagen alpha-1(II) chain, UniProt P28481), 1 copy
2. Col11a1 (Collagen alpha-1(XI) chain, UniProt Q61245), 1 copy
3. Col11a2 (Collagen alpha-2(XI) chain, UniProt Q64739), 1 copy

Evidence: biological system reconstruction evidence based on inference from background scientific knowledge used in manual assertion (ECO:0005547)
References: PMID 17876790, PMID 1916105